One subsystem of iSbBS512_1146, a genome-scale metabolic model of Shigella boydii CDC 3083-94: 145 reactions and 118 genes.

1. Alpha-amylase
   1,4-alpha-D-glucan => Maltohexaose  (cytosol)
   Genes: amyA [SbBS512_E1057]
   MetaNetX MNXR95153

2. Amylomaltase (maltohexaose), EC 2.4.1.25
   Maltose + Maltohexaose => D-Glucose + Maltoheptaose  (cytosol)
   Genes: malQ [SbBS512_E3797]
   MetaNetX MNXR95803

3. D-glucose O-acetyltransferase, EC 2.3.1.79
   Acetyl-CoA + D-Glucose <=> 6-Acetyl-D-glucose + CoA  (cytosol)
   Genes: maa [SbBS512_E0391]
   MetaNetX MNXR143129

4. Xylose isomerase, EC 5.3.1.5
   D-Glucose <=> D-Fructose  (cytosol)
   Genes: xylA [SbBS512_E3959]
   Rhea 28546, 28547; KEGG R00307; MetaNetX MNXR105254

5. Hexokinase (D-fructose:ATP), EC 2.7.1.1, 2.7.1.4
   ATP + D-Fructose => ADP + D-Fructose 6-phosphate + H+  (cytosol)
   Genes: SbBS512_E0313
   KEGG R00867; MetaNetX MNXR100614

6. D-fructose 6-phosphate phosphatase
   D-Fructose 6-phosphate + H2O => D-Fructose + Phosphate  (cytosol)
   Genes: supH [SbBS512_E2526]
   MetaNetX MNXR99077

7. Mannitol-1-phosphate 5-dehydrogenase, EC 1.1.1.17
   D-Mannitol 1-phosphate + NAD+ <=> D-Fructose 6-phosphate + H+ + NADH  (cytosol)
   Genes: mtlD [SbBS512_E4017]
   Rhea 19664, 19663; KEGG R02703; MetaNetX MNXR101311

8. Mannose-6-phosphate isomerase, EC 5.3.1.8
   D-Mannose 6-phosphate <=> D-Fructose 6-phosphate  (cytosol)
   Genes: manA [SbBS512_E1799]
   KEGG R01819; MetaNetX MNXR101382

9. Sorbitol-6-phosphate dehydrogenase, EC 1.1.1.140
   NAD+ + D-Sorbitol 6-phosphate <=> D-Fructose 6-phosphate + H+ + NADH  (cytosol)
   Genes: srlD [SbBS512_E3172]
   Rhea 19840, 19839; KEGG R05607; MetaNetX MNXR104285

10. Maltodextrin glucosidase (maltoheptaose), EC 3.2.1.20
   H2O + Maltoheptaose => D-Glucose + Maltohexaose  (cytosol)
   Genes: malZ
   MetaNetX MNXR101623

11. Maltodextrin glucosidase (maltohexaose), EC 3.2.1.20
   H2O + Maltohexaose => D-Glucose + Maltopentaose  (cytosol)
   Genes: malZ
   MetaNetX MNXR101622

12. Amylomaltase (maltopentaose), EC 2.4.1.25
   Maltose + Maltopentaose => D-Glucose + Maltohexaose  (cytosol)
   Genes: malQ [SbBS512_E3797]
   MetaNetX MNXR95802

13. Maltodextrin phosphorylase (maltohexaose), EC 2.4.1.1
   Maltohexaose + Phosphate <=> D-Glucose 1-phosphate + Maltopentaose  (cytosol)
   Genes: malP [SbBS512_E3798]
   Rhea 29683, 29684; MetaNetX MNXR101633

14. Maltodextrin phosphorylase (maltopentaose), EC 2.4.1.1
   Maltopentaose + Phosphate <=> D-Glucose 1-phosphate + Maltotetraose  (cytosol)
   Genes: malP [SbBS512_E3798]
   Rhea 29650, 29647; MetaNetX MNXR101632

15. Maltodextrin phosphorylase (maltoheptaose), EC 2.4.1.1
   Maltoheptaose + Phosphate <=> D-Glucose 1-phosphate + Maltohexaose  (cytosol)
   Genes: malP [SbBS512_E3798]
   MetaNetX MNXR101634

16. Phosphoglucomutase, EC 5.4.2.2, 5.4.2.8, 5.4.2.5
   D-Glucose 1-phosphate <=> D-Glucose 6-phosphate  (cytosol)
   Genes: SbBS512_E3186 or pgm [SbBS512_E0562]
   KEGG R08639; MetaNetX MNXR102548

17. Fructoselysine phosphate deglycase
   Fructoselysine Phosphate + H2O <=> D-Glucose 6-phosphate + L-Lysine  (cytosol)
   Genes: frlB
   MetaNetX MNXR99653

18. Alpha,alpha-trehalose-phosphate synthase (UDP-forming), EC 2.4.1.15
   D-Glucose 6-phosphate + UDPglucose => H+ + Alpha,alpha'-Trehalose 6-phosphate + UDP  (cytosol)
   Genes: otsA [SbBS512_E1021]
   Rhea 18890, 18891; KEGG R00836, R06043; MetaNetX MNXR143415

19. Trehalose-6-phosphate hydrolase, EC 3.2.1.93, 3.2.1.122
   H2O + Alpha,alpha'-Trehalose 6-phosphate => D-Glucose 6-phosphate + D-Glucose  (cytosol)
   Genes: treC [SbBS512_E4844]
   Rhea 23009, 23010; KEGG R06113, R00837; MetaNetX MNXR104925

20. Trehalose-phosphatase, EC 3.1.3.12
   H2O + Alpha,alpha'-Trehalose 6-phosphate => Phosphate + Trehalose  (cytosol)
   Genes: otsB [SbBS512_E1022]
   Rhea 23420, 23423; KEGG R02778, R06228; MetaNetX MNXR104926

21. Alpha,alpha-trehalase, EC 3.2.1.28
   H2O + Trehalose => 2 D-Glucose  (cytosol)
   Genes: treF [SbBS512_E3922]
   Rhea 20868, 20869; KEGG R00010, R06103; MetaNetX MNXR95163

22. UDPglucose--hexose-1-phosphate uridylyltransferase, EC 2.7.7.12
   Alpha-D-Galactose 1-phosphate + UDPglucose <=> D-Glucose 1-phosphate + UDPgalactose  (cytosol)
   Genes: galT [SbBS512_E0679]
   Rhea 13989, 13991; KEGG R00955; MetaNetX MNXR143436

23. UDPglucose 4-epimerase, EC 5.1.3.2
   UDPglucose <=> UDPgalactose  (cytosol)
   Genes: galE [SbBS512_E0680]
   Rhea 22170, 22168; KEGG R00291; MetaNetX MNXR143428

24. Amylomaltase (maltotetraose), EC 2.4.1.25
   Maltose + Maltotetraose => D-Glucose + Maltopentaose  (cytosol)
   Genes: malQ [SbBS512_E3797]
   MetaNetX MNXR95801

25. Maltodextrin glucosidase (maltopentaose), EC 3.2.1.20, 3.2.1.74
   H2O + Maltopentaose => D-Glucose + Maltotetraose  (cytosol)
   Genes: malZ
   MetaNetX MNXR101621

26. Maltodextrin glucosidase (maltotetraose)
   H2O + Maltotetraose => D-Glucose + Maltotriose  (cytosol)
   Genes: malZ
   MetaNetX MNXR101620

27. Amylomaltase (maltotriose), EC 2.4.1.25
   Maltose + Maltotriose => D-Glucose + Maltotetraose  (cytosol)
   Genes: malQ [SbBS512_E3797]
   MetaNetX MNXR95800

28. Maltodextrin glucosidase (maltotriose), EC 3.2.1.20
   H2O + Maltotriose => D-Glucose + Maltose  (cytosol)
   Genes: malZ
   MetaNetX MNXR101619

29. Maltose O-acetyltransferase, EC 2.3.1.79
   Acetyl-CoA + Maltose <=> Acetyl-maltose + CoA  (cytosol)
   Genes: maa [SbBS512_E0391]
   KEGG R01556, R06251; MetaNetX MNXR101351

30. Alpha-amylase (periplasm)
   1,4-alpha-D-glucan => Maltohexaose  (periplasm)
   Genes: malS [SbBS512_E3951]
   MetaNetX MNXR95153

31. Arbutin 6-phosphate glucohydrolase, EC 3.2.1.86
   Arbutin 6-phosphate + H2O => D-Glucose 6-phosphate + Hydroquinone  (cytosol)
   Genes: bglA [SbBS512_E3322]
   MetaNetX MNXR95165

32. Arabinose-5-phosphate isomerase, EC 5.3.1.13
   D-Ribulose 5-phosphate <=> D-Arabinose 5-phosphate  (cytosol)
   Genes: kdsD [SbBS512_E3573]
   Rhea 23105, 23107; KEGG R01530; MetaNetX MNXR95132

33. N-acetylmuramate 6-phosphate hydrolase, EC 4.2.1.126
   N-acetylmuramate 6-phosphate + H2O => N-Acetyl-D-glucosamine 6-phosphate + D-Lactate  (cytosol)
   Genes: murQ [SbBS512_E2800]
   Rhea 26411, 26410; KEGG R08555; MetaNetX MNXR95273

34. N-acetylglucosamine-6-phosphate deacetylase, EC 3.5.1.25
   N-Acetyl-D-glucosamine 6-phosphate + H2O => Acetate + D-Glucosamine 6-phosphate  (cytosol)
   Genes: nagA2 [SbBS512_E0574]
   Rhea 22936, 22938; KEGG R02059; MetaNetX MNXR95528

35. Glucosamine-6-phosphate deaminase, EC 3.5.99.6
   D-Glucosamine 6-phosphate + H2O => D-Fructose 6-phosphate + Ammonium  (cytosol)
   Genes: nagB [SbBS512_E0573]
   KEGG R00765; MetaNetX MNXR99905

36. N-acetylmannosamine 6-phosphate epimerase, EC 5.1.3.9
   N-Acetyl-D-mannosamine 6-phosphate <=> N-Acetyl-D-glucosamine 6-phosphate  (cytosol)
   Genes: SbBS512_E3553
   Rhea 25259, 25257; KEGG R02087; MetaNetX MNXR95804

37. N-Acetylneuraminate lyase, EC 4.1.3.3
   N-Acetylneuraminate => N-Acetyl-D-mannosamine + Pyruvate  (cytosol)
   Genes: nanA [SbBS512_E3551]
   Rhea 23297, 23298; KEGG R01811; MetaNetX MNXR95296

38. N-acetyl-D-mannosamine kinase, EC 2.7.1.60
   N-Acetyl-D-mannosamine + ATP => N-Acetyl-D-mannosamine 6-phosphate + ADP + H+  (cytosol)
   Genes: SbBS512_E3554
   Rhea 25253, 25256; KEGG R02705; MetaNetX MNXR95805

39. 2-dehydro-3-deoxy-6-phosphogalactonate aldolase, EC 4.1.2.21, 4.1.2.55
   2-Dehydro-3-deoxy-D-galactonate 6-phosphate <=> Glyceraldehyde 3-phosphate + Pyruvate  (cytosol)
   Rhea 24464, 24466; KEGG R01064; MetaNetX MNXR97220

40. Tagatose-bisphosphate aldolase, EC 4.1.2.40
   D-Tagatose 1,6-biphosphate <=> Dihydroxyacetone phosphate + Glyceraldehyde 3-phosphate  (cytosol)
   Genes: SbBS512_E1143 and SbBS512_E1142
   Rhea 22949, 22950; KEGG R01069; MetaNetX MNXR104798

41. L-fuculose 1-phosphate aldolase, EC 4.1.2.17
   L-Fuculose 1-phosphate <=> Dihydroxyacetone phosphate + L-Lactaldehyde  (cytosol)
   Genes: SbBS512_E3136 or SbBS512_E3072
   Rhea 12934, 12936; KEGG R02262; MetaNetX MNXR99470

42. Glycerol-3-phosphate dehydrogenase (NADP), EC 1.1.1.94
   Glycerol 3-phosphate + NADP+ <=> Dihydroxyacetone phosphate + H+ + NADPH  (cytosol)
   Genes: SbBS512_E4036
   Rhea 11096, 11099; KEGG R00844; MetaNetX MNXR99877

43. Rhamnulose-1-phosphate aldolase, EC 4.1.2.19
   L-Rhamnulose 1-phosphate <=> Dihydroxyacetone phosphate + L-Lactaldehyde  (cytosol)
   Genes: rhaB [SbBS512_E4382]
   Rhea 19689, 19691; KEGG R02263; MetaNetX MNXR104043

44. Lactaldehyde dehydrogenase, EC 1.2.1.22
   H2O + L-Lactaldehyde + NAD+ => 2 H+ + L-Lactate + NADH  (cytosol)
   Genes: aldA [SbBS512_E1635]
   Rhea 14279, 14277; KEGG R01446; MetaNetX MNXR101018

45. Adenosine hydrolase, EC 3.2.2.8, 3.2.2.7, 3.2.2.1
   Adenosine + H2O => Adenine + D-Ribose  (cytosol)
   Genes: rihC [SbBS512_E0034]
   Rhea 18672, 18671; KEGG R01245; MetaNetX MNXR95459

46. Ribokinase, EC 2.7.1.15
   ATP + D-Ribose => ADP + H+ + Alpha-D-Ribose 5-phosphate  (cytosol)
   Genes: rbsK [SbBS512_E4167]
   MetaNetX MNXR103431

47. Phosphopentomutase, EC 5.4.2.7, 5.4.2.2
   Alpha-D-Ribose 1-phosphate <=> Alpha-D-Ribose 5-phosphate  (cytosol)
   Genes: SbBS512_E3757 or deoB [SbBS512_E4930]
   MetaNetX MNXR103115

48. Ribose 5-phosphate phosphatase
   H2O + Alpha-D-Ribose 5-phosphate => Phosphate + D-Ribose  (cytosol)
   Genes: supH [SbBS512_E2526]
   MetaNetX MNXR103410

49. Alcohol dehydrogenase (glycerol), EC 1.1.1.72, 1.1.1.21
   D-Glyceraldehyde + H+ + NADH <=> Glycerol + NAD+  (cytosol)
   Genes: adhC [SbBS512_E0271]
   Rhea 30029, 30027; KEGG R01036; MetaNetX MNXR95709

50. Glycerol dehydrogenase, EC 1.1.1.6
   Glycerol + NAD+ => Dihydroxyacetone + H+ + NADH  (cytosol)
   Genes: gldA [SbBS512_E4432]
   Rhea 13770, 13772; KEGG R01034; MetaNetX MNXR100326

51. Dihydroxyacetone phosphotransferase, EC 2.7.1.121
   Dihydroxyacetone + Phosphoenolpyruvate => Dihydroxyacetone phosphate + Pyruvate  (cytosol)
   Genes: dhaK [SbBS512_E1359] and dhaL [SbBS512_E1358] and dhaM [SbBS512_E1357] and ptsH [SbBS512_E2765] and ptsI [SbBS512_E2764]
   Rhea 18383, 18382; KEGG R01012; MetaNetX MNXR97364

52. Glycerol kinase, EC 2.7.1.30
   ATP + Glycerol => ADP + Glycerol 3-phosphate + H+  (cytosol)
   Genes: glpK [SbBS512_E4408]
   Rhea 21644, 21645; KEGG R00847; MetaNetX MNXR100348

53. Glycerol-3-phosphatase, EC 3.1.3.2, 3.1.3.21
   Glycerol 3-phosphate + H2O => Glycerol + Phosphate  (cytosol)
   Genes: supH [SbBS512_E2526]
   KEGG R00841; MetaNetX MNXR99894

54. Aldehyde dehydrogenase (propanal, NADP)
   H2O + NADP+ + Propanal => 2 H+ + NADPH + Propionate (n-C3:0)  (cytosol)
   Genes: aldB [SbBS512_E4003]
   MetaNetX MNXR95754

55. Acetate-CoA ligase (ADP-forming), EC 6.2.1.13
   ATP + CoA + Propionate (n-C3:0) => ADP + Phosphate + Propanoyl-CoA  (cytosol)
   Genes: SbBS512_E4588
   MetaNetX MNXR95221

56. Propanoyl-CoA: succinate CoA-transferase, EC 2.8.3.1
   Propanoyl-CoA + Succinate => Propionate (n-C3:0) + Succinyl-CoA  (cytosol)
   Genes: scpC
   MetaNetX MNXR103103

57. Propionate kinase, EC 2.7.2.15
   ADP + Propanoyl phosphate <=> ATP + Propionate (n-C3:0)  (cytosol)
   Genes: tdcD [SbBS512_E3242]
   MetaNetX MNXR95897

58. Methylmalonyl-CoA mutase
   Succinyl-CoA => (S)-Methylmalonyl-CoA  (cytosol)
   Genes: scpA
   MetaNetX MNXR101660

59. Methylmalonyl-CoA decarboxylase, EC 4.1.1.9, 4.1.1.41
   H+ + (S)-Methylmalonyl-CoA => CO2 + Propanoyl-CoA  (cytosol)
   Genes: SbBS512_E3341
   Rhea 21398, 21397; KEGG R00923; MetaNetX MNXR101656

60. Phosphate acetyltransferase, EC 2.3.1.8, 2.3.1.222
   Phosphate + Propanoyl-CoA => CoA + Propanoyl phosphate  (cytosol)
   Genes: pta [SbBS512_E2673]
   Rhea 28046, 28049; KEGG R00921; MetaNetX MNXR102416

61. Methylmalonyl-CoA mutase, EC 5.4.99.2
   Succinyl-CoA => (R)-Methylmalonyl-CoA  (cytosol)
   Genes: scpA
   Rhea 22891, 22888; KEGG R00833; MetaNetX MNXR101661

62. Aldehyde dehydrogenase (butanal, NAD)
   Butanal + H2O + NAD+ => Butyrate (n-C4:0) + 2 H+ + NADH  (cytosol)
   MetaNetX MNXR95755

63. Altronate hydrolase, EC 4.2.1.7
   D-Altronate => 2-Dehydro-3-deoxy-D-gluconate + H2O  (cytosol)
   Genes: uxaA [SbBS512_E3527]
   Rhea 15959, 15960; KEGG R01540; MetaNetX MNXR138045

64. 2-dehydro-3-deoxygluconokinase, EC 2.7.1.45, 2.7.1.178
   2-Dehydro-3-deoxy-D-gluconate + ATP => 2-Dehydro-3-deoxy-D-gluconate 6-phosphate + ADP + H+  (cytosol)
   Genes: kdgK [SbBS512_E3932]
   Rhea 14799, 14797; KEGG R01541; MetaNetX MNXR138209

65. L-ascorbate 6-phosphate lactonase, EC 3.1.1.-
   L-ascorbate-6-phosphate + H2O => 3-keto-L-gulonate-6-phosphate + H+  (cytosol)
   Genes: SbBS512_E4722
   Rhea 28803, 28804; KEGG R07677; MetaNetX MNXR138067

66. 3-keto-L-gulonate 6-phosphate decarboxylase, EC 4.1.1.85
   3-keto-L-gulonate-6-phosphate + H+ => CO2 + L-Xylulose 5-phosphate  (cytosol)
   Genes: SbBS512_E4726
   Rhea 14353, 14356; KEGG R07125; MetaNetX MNXR100935

67. L-xylulose 5-phosphate 3-epimerase, EC 5.-.-.-, 5.1.3.22
   L-Xylulose 5-phosphate => L-Ribulose 5-phosphate  (cytosol)
   Genes: ulaE [SbBS512_E4727]
   Rhea 18498, 18500; KEGG R03244; MetaNetX MNXR105224

68. L-ribulose-phosphate 4-epimerase, EC 5.1.3.4
   L-Ribulose 5-phosphate <=> D-Xylulose 5-phosphate  (cytosol)
   Genes: ulaF [SbBS512_E4728] or araD [SbBS512_E0053]
   Rhea 22370, 22371; KEGG R05850; MetaNetX MNXR103434

69. L-arabinose isomerase, EC 5.3.1.4, 5.3.1.5
   L-Arabinose <=> L-Ribulose  (cytosol)
   Genes: araA [SbBS512_E0054]
   MetaNetX MNXR95922

70. L-ribulokinase (L-ribulose), EC 2.7.1.16
   ATP + L-Ribulose => ADP + H+ + L-Ribulose 5-phosphate  (cytosol)
   Genes: araB [SbBS512_E0055]
   Rhea 22075, 22072; KEGG R02439; MetaNetX MNXR103433

71. 2,5-diketo-D-gluconate reductase
   2,5-diketo-D-gluconate + H+ + NADPH => 2-Dehydro-L-gulonate + NADP+  (cytosol)
   Genes: dkgB [SbBS512_E0204] or dkgA [SbBS512_E3440]
   MetaNetX MNXR97489

72. 2-Dehydro-L-gulonate reductase to gluconate (NADH)
   2-Dehydro-L-gulonate + H+ + NADH => D-Gluconate + NAD+  (cytosol)
   Genes: tkrA [SbBS512_E3973]
   MetaNetX MNXR94785

73. Gluconokinase, EC 2.7.1.12
   ATP + D-Gluconate => 6-Phospho-D-gluconate + ADP + H+  (cytosol)
   Genes: gntK [SbBS512_E3888]
   Rhea 19434, 19436; KEGG R01737; MetaNetX MNXR100390

74. 2-Dehydro-L-gulonate reductase to gluconate (NADPH)
   2-Dehydro-L-gulonate + H+ + NADPH => D-Gluconate + NADP+  (cytosol)
   Genes: tkrA [SbBS512_E3973]
   MetaNetX MNXR94786

75. 2-dehydro-L-gulonate reductase (NADH)
   2-Dehydro-L-gulonate + H+ + NADH => L-Idonate + NAD+  (cytosol)
   Genes: tkrA [SbBS512_E3973]
   MetaNetX MNXR94787

76. 2-dehydro-L-gulonate reductase (NADPH)
   2-Dehydro-L-gulonate + H+ + NADPH => L-Idonate + NADP+  (cytosol)
   Genes: tkrA [SbBS512_E3973]
   MetaNetX MNXR94788

77. 2,5-diketo-D-gluconate reductase (NADH)
   2,5-diketo-D-gluconate + H+ + NADH => 5-Dehydro-D-gluconate + NAD+  (cytosol)
   Genes: tkrA [SbBS512_E3973]
   Rhea 30103, 30105; MetaNetX MNXR97490

78. 2,5-diketo-D-gluconate reductase (NADPH), EC 1.1.1.215
   2,5-diketo-D-gluconate + H+ + NADPH => 5-Dehydro-D-gluconate + NADP+  (cytosol)
   Genes: tkrA [SbBS512_E3973]
   Rhea 27637, 27635; KEGG R08879; MetaNetX MNXR97491

79. 2,3 dioxo-L-gulonate reductase, EC 1.1.1.130
   2,3-Dioxo-L-gulonate + H+ + NADH => 3-Dehydro-L-gulonate + NAD+  (cytosol)
   Genes: dlgD [SbBS512_E3947]
   Rhea 21927, 21925; KEGG R02637; MetaNetX MNXR97688

80. D(-)-tartrate dehydratase, EC 4.2.1.81
   D-tartrate => H2O + Oxaloacetate  (cytosol)
   Genes: fumA [SbBS512_E1798]
   Rhea 18289, 18291; KEGG R00340; MetaNetX MNXR97802

81. Dihydropteridine reductase, EC 1.5.1.34
   6,7-Dihydropteridine + 3 H+ + NADPH => NADP+ + 5,6,7,8-tetrahydropteridine  (cytosol)
   Genes: nfnB [SbBS512_E0472]
   Rhea 17867, 17866; KEGG R07355; MetaNetX MNXR97443 Closed in the default model.

82. Dihydropteridine reductase (NADH), EC 1.5.1.34
   6,7-Dihydropteridine + 3 H+ + NADH => NAD+ + 5,6,7,8-tetrahydropteridine  (cytosol)
   Genes: nfnB [SbBS512_E0472]
   Rhea 17871, 17869; KEGG R07354; MetaNetX MNXR97444 Closed in the default model.

83. Cytidine hydrolase, EC 3.2.2.3, 3.2.2.8
   Cytidine + H2O => Cytosine + D-Ribose  (cytosol)
   Genes: SbBS512_E0804 or SbBS512_E0598 or rihC [SbBS512_E0034]
   Rhea 27958, 27959; KEGG R02137; MetaNetX MNXR97040

84. L-fucose isomerase, EC 5.3.1.3
   L-Fucose <=> L-fuculose  (cytosol)
   Genes: SbBS512_E3069
   MetaNetX MNXR99468

85. L-fuculokinase, EC 2.7.1.51
   ATP + L-fuculose => ADP + L-Fuculose 1-phosphate + H+  (cytosol)
   Genes: fucK
   Rhea 12376, 12378; KEGG R03241; MetaNetX MNXR99469

86. Glycerol-2-phosphate phosphatase, EC 3.1.3.19
   Glycerol 2-phosphate + H2O => Glycerol + Phosphate  (cytosol)
   Genes: suhB [SbBS512_E2908]
   Rhea 13106, 13108; KEGG R01043; MetaNetX MNXR99852

87. Glycerol 2-phosphate phosphatase (periplasmic), EC 3.1.3.19
   Glycerol 2-phosphate + H2O => Glycerol + Phosphate  (periplasm)
   Genes: aphA [SbBS512_E4569]
   Rhea 13106, 13108; KEGG R01043; MetaNetX MNXR99852

88. Fructose-1-phosphate kinase, EC 2.7.1.56
   ATP + D-Fructose 1-phosphate => ADP + D-Fructose 1,6-bisphosphate + H+  (cytosol)
   Genes: fruK [SbBS512_E0795]
   Rhea 14216, 14213; MetaNetX MNXR99652

89. Fructoselysine 3-epimerase
   Psicoselysine <=> Fructoselysine  (cytosol)
   Genes: SbBS512_E3750
   Rhea 28391, 28390; MetaNetX MNXR99654

90. Fructoselysine Kinase
   ATP + Fructoselysine => ADP + Fructoselysine Phosphate + H+  (cytosol)
   Genes: SbBS512_E3751
   MetaNetX MNXR99655

91. L-galactonate oxidoreductase, EC 1.1.1.
   L-Galactonate + NAD+ => H+ + NADH + D-Tagaturonate  (cytosol)
   Genes: SbBS512_E4898
   Rhea 30184, 30186; MetaNetX MNXR99956

92. Glucuronate isomerase (D-galacturonate), EC 5.3.1.12
   D-Galacturonate <=> D-Tagaturonate  (cytosol)
   Genes: uxaC [SbBS512_E3528]
   KEGG R01983; MetaNetX MNXR100469

93. Tagaturonate reductase, EC 1.1.1.58
   D-Altronate + NAD+ <=> H+ + NADH + D-Tagaturonate  (cytosol)
   Genes: SbBS512_E1685
   Rhea 17816, 17814; KEGG R02555; MetaNetX MNXR104710

94. Galactokinase, EC 2.7.1.6
   ATP + D-Galactose <=> ADP + Alpha-D-Galactose 1-phosphate + H+  (cytosol)
   Genes: wcaK [SbBS512_E1187] or galK [SbBS512_E0678]
   Rhea 13556, 13554; KEGG R01092; MetaNetX MNXR99985

95. Aldose-1-epimerase, EC 5.1.3.3
   Beta D-Galactose => D-Galactose  (periplasm)
   Genes: galM [SbBS512_E0677]
   Rhea 28677, 28675; MetaNetX MNXR99987

96. Glucarate dehydratase, EC 4.2.1.40
   D-Glucarate => 5-Dehydro-4-deoxy-D-glucarate + H2O  (cytosol)
   Genes: gudX or SbBS512_E3086
   Rhea 14574, 14576; KEGG R02752; MetaNetX MNXR100220

97. 5-dehydro-4-deoxyglucarate aldolase, EC 4.1.2.20
   5-Dehydro-4-deoxy-D-glucarate => 2-Hydroxy-3-oxopropanoate + Pyruvate  (cytosol)
   Genes: SbBS512_E3232
   Rhea 27727, 27726; KEGG R02754; MetaNetX MNXR100219

98. Hydroxypyruvate isomerase, EC 5.3.1.22
   Hydroxypyruvate <=> 2-Hydroxy-3-oxopropanoate  (cytosol)
   Genes: SbBS512_E0443
   Rhea 11955, 11954; KEGG R01394; MetaNetX MNXR100692

99. Tartronate semialdehyde reductase, EC 1.1.1.60
   2-Hydroxy-3-oxopropanoate + H+ + NADH <=> (R)-Glycerate + NAD+  (cytosol)
   Genes: garR [SbBS512_E3233]
   Rhea 18846, 18845; KEGG R01745; MetaNetX MNXR100682

100. Galactitol-1-phosphate dehydrogenase, EC 1.1.1.251
   Galactitol 1-phosphate + NAD+ <=> H+ + NADH + D-Tagatose 6-phosphate  (cytosol)
   Genes: gatD [SbBS512_E1147]
   KEGG R05571; MetaNetX MNXR100275

101. Phosphofructokinase, EC 2.7.1.11, 2.7.1.144, 2.7.1.56
   ATP + D-Tagatose 6-phosphate => ADP + H+ + D-Tagatose 1,6-biphosphate  (cytosol)
   Genes: pfkA [SbBS512_E4395]
   Rhea 12420, 12421; KEGG R03236; MetaNetX MNXR102509

102. Gamma glutamyl putrescine synthase, EC 6.3.1.11
   ATP + L-Glutamate + Putrescine => ADP + Gamma-glutamyl-putrescine + H+ + Phosphate  (cytosol)
   Genes: puuA [SbBS512_E1533]
   MetaNetX MNXR100132

103. Gamma glutamyl putrescine oxidase
   Gamma-glutamyl-putrescine + H2O + O2 => Gamma-glutamyl-gamma-butyraldehyde + Hydrogen peroxide + Ammonium  (cytosol)
   Genes: puuB [SbBS512_E1537]
   MetaNetX MNXR100131

104. Gamma-glutamyl-gamma aminobutyric acid dehydrogenase, EC 1.2.1.-
   Gamma-glutamyl-gamma-butyraldehyde + H2O + NADP+ <=> Gamma-glutamyl-gamma aminobutyric acid + 2 H+ + NADPH  (cytosol)
   Genes: puuC [SbBS512_E1536]
   Rhea 28410, 28412; KEGG R07418; MetaNetX MNXR100113

105. Glucuronate isomerase (D-glucuronate), EC 5.3.1.12
   D-Glucuronate <=> D-Fructuronate  (cytosol)
   Genes: uxaC [SbBS512_E3528]
   Rhea 13051, 13050; KEGG R01482; MetaNetX MNXR100468

106. Mannonate oxidoreductase, EC 1.1.1.57
   D-Mannonate + NAD+ <=> D-Fructuronate + H+ + NADH  (cytosol)
   Genes: uxuB [SbBS512_E4791]
   Rhea 15729, 15732; KEGG R02454; MetaNetX MNXR101389

107. Hydroxypyruvate reductase (NADH), EC 1.1.1.26, 1.1.1.29, 1.1.1.81
   H+ + Hydroxypyruvate + NADH => (R)-Glycerate + NAD+  (cytosol)
   Genes: SbBS512_E2296 or tkrA [SbBS512_E3973]
   Rhea 17906, 17907; KEGG R01388; MetaNetX MNXR100325

108. Hydroxypyruvate reductase (NADPH), EC 1.1.1.79, 1.1.1.81
   H+ + Hydroxypyruvate + NADPH => (R)-Glycerate + NADP+  (cytosol)
   Genes: SbBS512_E2296 or tkrA [SbBS512_E3973]
   Rhea 18660, 18659; KEGG R01392; MetaNetX MNXR100336

109. B-galactosidase, EC 3.2.1.23, 3.2.1.108
   H2O + Lactose => D-Galactose + D-Glucose  (periplasm)
   Genes: bglX [SbBS512_E0841]
   Rhea 10077, 10078; KEGG R06114, R01100; MetaNetX MNXR101000

110. Malate decarboxylating oxidoreductase (decarboxylating), EC 1.1.1.83
   D-Malate + NAD+ => CO2 + NADH + Pyruvate  (cytosol)
   Genes: ttuC [SbBS512_E2058]
   Rhea 18366, 18365; KEGG R00215; MetaNetX MNXR101339

111. 2-O-alpha-mannosyl-6-phosphate-D-glycerate hydrolase, EC 3.2.1.170
   H2O + 2(alpha-D-Mannosyl-6-phosphate)-D-glycerate => (R)-Glycerate + D-Mannose 6-phosphate  (cytosol)
   Genes: mngB
   KEGG R09645; MetaNetX MNXR101397

112. Mannose 6-phosphate phosphatase
   H2O + D-Mannose 6-phosphate => D-Mannose + Phosphate  (cytosol)
   Genes: supH [SbBS512_E2526]
   Rhea 28556, 28557; MetaNetX MNXR101671

113. Hexokinase (D-mannose:ATP), EC 2.7.1.1, 2.7.1.7
   ATP + D-Mannose => ADP + H+ + D-Mannose 6-phosphate  (cytosol)
   Rhea 11028, 11030; KEGG R01326; MetaNetX MNXR95795

114. Phosphomannomutase, EC 5.4.2.8
   D-Mannose 1-phosphate <=> D-Mannose 6-phosphate  (cytosol)
   Genes: cpsG [SbBS512_E1184]
   Rhea 11141, 11143; KEGG R01818; MetaNetX MNXR101729

115. 2-methylisocitrate dehydratase, EC 4.2.1.99
   Cis-2-Methylaconitate + H2O <=> Methylisocitrate  (cytosol)
   Genes: acnB [SbBS512_E0111]
   Rhea 17943, 17944; KEGG R04425; MetaNetX MNXR101580

116. D-mannonate hydrolyase, EC 4.2.1.8
   D-Mannonate => 2-Dehydro-3-deoxy-D-gluconate + H2O  (cytosol)
   Genes: uxuA [SbBS512_E4792]
   Rhea 20098, 20097; KEGG R05606; MetaNetX MNXR138624

117. 2-Oxobutanoate formate lyase, EC 2.3.1.54
   2-Oxobutanoate + CoA => Formate + Propanoyl-CoA  (cytosol)
   Genes: ((pflA [SbBS512_E2426] and pflB2 [SbBS512_E2425]) and grcA [SbBS512_E2957]) or (pflA [SbBS512_E2426] and pflB2 [SbBS512_E2425]) or (pflA [SbBS512_E2426] and pflB1 [SbBS512_E3243])
   Rhea 28055, 28056; KEGG R06987; MetaNetX MNXR102135

118. Formyl-CoA Transferase, EC 2.8.3.16
   Formyl-CoA(4-) + Oxalate <=> Formate + Oxalyl-CoA  (cytosol)
   Genes: frc [SbBS512_E2743]
   Rhea 16546, 16545; KEGG R07290; MetaNetX MNXR99616

119. Oxalyl-CoA decarboxylase, EC 4.1.1.8
   H+ + Oxalyl-CoA => CO2 + Formyl-CoA(4-)  (cytosol)
   Genes: oxc [SbBS512_E2742]
   Rhea 19335, 19336; KEGG R01908; MetaNetX MNXR102239

120. Phosphoglycolate phosphatase, EC 3.1.3.18
   2-Phosphoglycolate + H2O => Glycolate + Phosphate  (cytosol)
   Genes: gph [SbBS512_E3762]
   Rhea 14369, 14371; KEGG R01334; MetaNetX MNXR102543

121. Phytase (periplasm)
   6 H2O + Myo-Inositol hexakisphosphate => Myo-Inositol + 6 Phosphate  (periplasm)
   Genes: appA [SbBS512_E2335]
   MetaNetX MNXR102659

122. Phosphopentomutase 2 (deoxyribose), EC 5.4.2.7
   2-Deoxy-D-ribose 1-phosphate <=> 2-Deoxy-D-ribose 5-phosphate  (cytosol)
   Genes: deoB [SbBS512_E4930]
   Rhea 25208, 27660; KEGG R02749; MetaNetX MNXR103116

123. Deoxyribose-phosphate aldolase, EC 4.1.2.4
   2-Deoxy-D-ribose 5-phosphate => Acetaldehyde + Glyceraldehyde 3-phosphate  (cytosol)
   Genes: deoC [SbBS512_E4928]
   Rhea 12823, 12822; KEGG R01066; MetaNetX MNXR97787

124. Aldehyde dehydrogenase (acetaldehyde, NAD), EC 1.2.1.3, 1.2.1.5
   Acetaldehyde + H2O + NAD+ => Acetate + 2 H+ + NADH  (cytosol)
   Genes: puuC [SbBS512_E1536]
   Rhea 25294, 25297; KEGG R00710; MetaNetX MNXR95749

125. Aldehyde dehydrogenase (acetaldehyde, NADP), EC 1.2.1.4, 1.2.1.-, 1.2.1.5
   Acetaldehyde + H2O + NADP+ => Acetate + 2 H+ + NADPH  (cytosol)
   Genes: aldB [SbBS512_E4003]
   Rhea 25298, 25300; KEGG R00711; MetaNetX MNXR95750

126. Ribose 1-phosphokinase
   ATP + Alpha-D-Ribose 1-phosphate => ADP + H+ + D-Ribose 1,5-bisphosphate  (cytosol)
   Rhea 29776, 29775; MetaNetX MNXR103408

127. Ribose 5-phosphate phosphatase
   H2O + Alpha-D-Ribose 5-phosphate => Phosphate + D-Ribose  (periplasm)
   Genes: aphA [SbBS512_E4569]
   MetaNetX MNXR103410

128. Rhamnulokinase, EC 2.7.1.5
   ATP + L-Rhamnulose => ADP + H+ + L-Rhamnulose 1-phosphate  (cytosol)
   Genes: rhaB [SbBS512_E4382]
   Rhea 20119, 20117; KEGG R03014; MetaNetX MNXR104039

129. Taurine dioxygenase, EC 1.14.11.17
   2-Oxoglutarate + O2 + Taurine => Aminoacetaldehyde + CO2 + H+ + Sulfite + Succinate  (cytosol)
   Genes: SbBS512_E0283
   Rhea 15909, 15910; KEGG R05320; MetaNetX MNXR104730

130. Uridine hydrolase, EC 3.2.2.3
   H2O + Uridine => D-Ribose + Uracil  (cytosol)
   Genes: SbBS512_E0804 or SbBS512_E0598 or rihC [SbBS512_E0034]
   Rhea 15580, 15578; KEGG R01080; MetaNetX MNXR105161

131. Alpha,alpha-trehalase (periplasm), EC 3.2.1.28
   H2O + Trehalose => 2 D-Glucose  (periplasm)
   Genes: treA
   Rhea 20868, 20869; KEGG R00010, R06103; MetaNetX MNXR95163

132. Xylose isomerase, EC 5.3.1.5
   D-Xylose <=> D-Xylulose  (cytosol)
   Genes: xylA [SbBS512_E3959]
   Rhea 22818, 22816; KEGG R01432; MetaNetX MNXR105253

133. Xylulokinase, EC 2.7.1.17
   ATP + D-Xylulose => ADP + H+ + D-Xylulose 5-phosphate  (cytosol)
   Genes: araB [SbBS512_E0055]
   Rhea 10966, 10965; KEGG R01639; MetaNetX MNXR105255

134. L-xylulokinase, EC 2.7.1.53
   ATP + L-Xylulose => ADP + H+ + L-Xylulose 5-phosphate  (cytosol)
   Genes: araB [SbBS512_E0055]
   Rhea 18871, 18872; KEGG R01901; MetaNetX MNXR138925

135. UDP-N-acetyl-D-galactosamine pyrophosphohydrolase (periplasm), EC 3.6.1.45
   H2O + UDP-N-acetyl-D-galactosamine => N-Acetyl-D-galactosamine 1-phosphate + 2 H+ + UMP  (periplasm)
   Genes: ushA [SbBS512_E0415]
   MetaNetX MNXR105017

136. N-acetyl-D-galactosamine 1-phosphatase (periplasm), EC 3.1.3.10
   N-Acetyl-D-galactosamine 1-phosphate + H2O => N-Acetyl-D-galactosamine + Phosphate  (periplasm)
   MetaNetX MNXR95233

137. UDP-N-acetyl-D-glucosamine pyrophosphohydrolase (periplasm), EC 3.6.1.45
   H2O + UDP-N-acetyl-D-glucosamine => N-Acetyl-D-glucosamine 1-phosphate + 2 H+ + UMP  (periplasm)
   Genes: ushA [SbBS512_E0415]
   MetaNetX MNXR105020

138. N-acetyl-D-glucosamine 1-phosphatase (periplasm), EC 3.1.3.10
   N-Acetyl-D-glucosamine 1-phosphate + H2O => N-Acetyl-D-glucosamine + Phosphate  (periplasm)
   MetaNetX MNXR95245

139. D Tagatose 1 phosphate kinase
   ATP + D-Tagatose-1-phosphate => ADP + H+ + D-Tagatose 1,6-biphosphate  (cytosol)
   Genes: pfkB [SbBS512_E1968]
   MetaNetX MNXR104664

140. UDPgalactose pyrophosphohydrolase, EC 3.6.1.45
   H2O + UDPgalactose => Alpha-D-Galactose 1-phosphate + 2 H+ + UMP  (periplasm)
   Genes: ushA [SbBS512_E0415]
   MetaNetX MNXR105060

141. D-galactose 1-phosphatase, EC 3.1.3.94
   Alpha-D-Galactose 1-phosphate + H2O => D-Galactose + Phosphate  (periplasm)
   Genes: agp
   Rhea 29316, 29317; KEGG R10622; MetaNetX MNXR99922

142. UDPglucose pyrophosphohydrolase, EC 3.6.1.8, 3.6.1.45, 3.6.1.9
   H2O + UDPglucose => D-Glucose 1-phosphate + 2 H+ + UMP  (periplasm)
   Genes: ushA [SbBS512_E0415]
   Rhea 29558, 29557; KEGG R00287; MetaNetX MNXR143430

143. UDP-D-glucuronate pyrophosphohydrolase (periplasm)
   H2O + UDP-D-glucuronate => D-Glucuronate 1-phosphate + 2 H+ + UMP  (periplasm)
   Genes: ushA [SbBS512_E0415]
   Rhea 29562, 29559; MetaNetX MNXR105055

144. Glucuronate 1-phosphate phosphatase (periplasm)
   D-Glucuronate 1-phosphate + H2O => D-Glucuronate + Phosphate  (periplasm)
   MetaNetX MNXR100480

145. L-fucose isomerase, EC 5.3.1.3
   D Arabinose <=> D-Ribulose  (cytosol)
   Genes: SbBS512_E3069
   Rhea 13849, 13852; KEGG R01577; MetaNetX MNXR95909

Subsystem: Alternate Carbon Metabolism